Pathway figure: Illustrating diagram for several growth factors and signaling molecules that regulate different stages of satellite cells
Paper: Myogenic regulatory factors: The orchestrators of myogenesis after 30 years of discovery. Hasan A Asfour, et al. Exp Biol Med (Maywood). 2018 Jan;243(2):118-128. PMC5788151, F6
Automatic matches of the figure's words to Homo sapiens gene names (unchecked): PAX7, MYF5, HGF

Caption: Illustrating diagram for several growth factors and signaling molecules that regulate different stages of satellite cells. Transition from quiescence into activation and proliferation is stimulated by HGF and inhibited by myostatin (GDF-8). IGF-II induces proliferation. IGF-I can induce both proliferation and differentiation. HGF and NOTCH sustain proliferation and inhibit transition to differentiation. Transition to differentiation is also inhibited by Rb protein through activating Ras/ERK pathway. Transition to differentiation can be induced either directly by the Wnt family of proteins, or indirectly via inhibition of the Ras/ERK pathway by Sprouty, IMP, Raf-1 KIP, and DA-Raf1. (A color version of this figure is available in the online journal.)
